Reaction: dihydrokaempferol,[reduced NADPH---hemoprotein reductase]:oxygen oxidoreductase
KEGG reaction R03125

Equation
Dihydrokaempferol + 2 [Reduced NADPH---hemoprotein reductase] + 2 Oxygen <=> Dihydromyricetin + 2 [Oxidized NADPH---hemoprotein reductase] + 2 H2O

Compounds
- H2O (C00001, H2O)
- Oxygen (C00007, O2)
- Dihydrokaempferol (C00974, C15H12O6)
- Dihydromyricetin (C02906, C15H12O8)
- [Reduced NADPH---hemoprotein reductase] (C03024)
- [Oxidized NADPH---hemoprotein reductase] (C03161)

Enzymes
- flavanoid 3',5'-hydroxylase (EC 1.14.14.81)

Comment
- two-step reaction (see R03124+R03639)

Cross-references
- RHEA: 61111
